Biosynthetic pathway of DHN-melanin and related pentaketide metabolites,  from the scheme shown by Bell & Wheeler  ()
The influence of ortho- and para-diphenoloxidase substrates on pigment  formation in black yeast-like fungi. N.A. Yurlova, et al. Stud Mycol. 2008;61:39-49. PMC2610312, F7

Biosynthetic pathway of DHN-melanin and related pentaketide metabolites, from the scheme shown by Bell & Wheeler (). The first known product of the pathway is I.3.6.8-THN. This metabolite is reduced lo scytalone, which is then dehydrated to 1,3.8-THN. Next, 1.3.8-THN is reduced to vermelone, which is then dehydrated to DHN. The enzyme(s) that catalyze the final polymerization reaction, oxidation of DHN to melanin, have not yet been adequately studied but it appears to be a laccase. Tricyclazole (Tr) inhibits the reduction of 1.3.6,8-THN and 1.3.8-THN to scytalone and vermelone, respectively. Its strongest inhibitory effect is on the reduction of 1.3.8-THN. This results in the accumulation of flaviolin, 2-HJ, and their related shunt products, 1.2.4.5.7-pentahydroxynaphthalene (1.2.4.5.7-PHN), 1.2.4.5-tetrahydroxynaphthalene (1.2.4.5-THN), and 1.4.5-trihydroxynaphthalene (1.4.5-THN) are extremely unstable and have not been isolated from fungi.
